SoxR regulon
Roseobacter sp. MED193, RegPrecise 3

Biological process: Superoxide stress response
Effector: Paraquat
Regulator family: MerR
Regulator locus tag: MED193_10733
Regulog: SoxR - Rhodobacterales
Regulator type: Transcription factor
Regulation mode: activator (repressor)
Size: 3 genes in 3 operons
Method: comparative genomics reconstruction; positions are relative to the first gene's start codon

Regulated operons:
Operon PF01370
  Site: AGCTAAAGTTAGCTTTAGAT at -57 (score 6.2)
  PF01370 (MED193_22126): NAD-dependent epimerase/dehydratase
Operon PF00903
  Site: AGCTAAAGTTAGGTTTAGAA at -71 (score 6.1)
  PF00903 (MED193_10738): Glyoxalase/bleomycin resistance protein/dioxygenase
Operon soxR
  Site: TTCTAAACCTAACTTTAGCT at -57 (score 6.1)
  soxR (MED193_10733): Redox-sensitive transcriptional activator, MerR family
